Curated chemical-gene interactions, Comparative Toxicogenomics Database
Organism: Oryctolagus cuniculus

Interactions in context:
- the compound binds to and results in increased activity of MLNR protein (PMID 19374732)

Compound: N-(3-fluorophenyl)-1-((4-(((3S)-3-methyl-1-piperazinyl)methyl)phenyl)acetyl)-4-piperidinamine (MeSH C541863)
